Curated chemical-gene interactions, Comparative Toxicogenomics Database
Organism: Rattus norvegicus

Effects on cell and tissue processes:
- the compound inhibits the reaction [Adenosine Triphosphate results in increased calcium-mediated signaling], in Veins, Myocytes, Smooth Muscle (PMID 1436655)
- the compound inhibits the reaction [NPY results in increased calcium-mediated signaling], in Veins, Myocytes, Smooth Muscle (PMID 1436655)

Compound: atrinositol (MeSH C059368)
